Curated chemical-gene interactions, Comparative Toxicogenomics Database
Organism: Rattus norvegicus

Effects on cell and tissue processes:
- [Caffeine affects regulation of metabolic process] which results in decreased abundance of the compound, in Serum (PMID 31568846)

Compound: allocholic acid (MeSH C002001)
